Causal activity model. Organism: Danio rerio.

1. activity of sbf1 [mutant phenotype: PMID 40066109]
   is causally upstream of or within regulation of axonogenesis [mutant phenotype: PMID 40066109]
2. activity of sbf1 [mutant phenotype: PMID 40066109]
   is causally upstream of or within myelination of posterior lateral line nerve axons [mutant phenotype: PMID 40066109]

Gene products: sbf1

Model: Regulation of axonogenesis enabled by sbf1 Drer